SynGO synapse annotation of Ppfia3
GO-CAM causal activity model. Organism: Mus musculus.
Rationale: Using a constutitive Liprin a3 knockout (KO), Wong et.al. shows that Liprin a3 participates in synaptic vesicle exocytosis. In synaptophysin-pHluorin imaging experiments, KO neurons showed a reduction in the total amount of exocytosis. This was rescued by reintroduction of Liprin a3. The KO is characterized in figure 2, showing absence of the protein in western blot using 3 different antibodies.. Experimental description: Primary mouse hippocampal cultures were generated from newborns as previously described (20), and all analyses were performed at DIV 14-17.
Gene products: Ppfia3

Annotated activities:
1. activity of Ppfia3 [cell-based assay, knockout, wide-field fluorescence microscopy: PMID 29439199]
   part of: synaptic vesicle exocytosis (occurs in hippocampal formation) [PMID 29439199]